Organism: Leptospira interrogans serogroup Icterohaemorrhagiae serovar copenhageni (strain Fiocruz L1-130)

Sub-pathway: L-glutamate 5-semialdehyde from L-glutamate
Step 1 of 2: Glutamate 5-kinase, gene proB (LIC_12772), UniProt Q72NQ8, EC 2.7.2.11
  L-glutamate + ATP = L-glutamyl 5-phosphate + ADP [RHEA:14877]
  Location: Cytoplasm
  Function: Catalyzes the transfer of a phosphate group to glutamate to form L-glutamate 5-phosphate.
  Evidence for the pathway: by sequence model
Step 2 of 2: Gamma-glutamyl phosphate reductase, gene proA (LIC_12771), UniProt Q72NQ9, EC 1.2.1.41
  L-glutamate 5-semialdehyde + phosphate + NADP(+) = L-glutamyl 5-phosphate + NADPH + H(+) [RHEA:19541]
  Location: Cytoplasm
  Function: Catalyzes the NADPH-dependent reduction of L-glutamate 5-phosphate into L-glutamate 5-semialdehyde and phosphate. The product spontaneously undergoes cyclization to form 1-pyrroline-5-carboxylate.
  Evidence for the pathway: by sequence model

Pathway: L-proline biosynthesis (amino-acid biosynthesis) in Leptospira interrogans serogroup Icterohaemorrhagiae serovar copenhageni (strain Fiocruz L1-130).
